MNXR169665: reaction in the MetaNetX namespace

Reaction: (8R)-hydroperoxy-(5Z,9E,11Z,14Z,17Z)-eicosapentaenoate (MNXM163051) = (5Z,8Z,11Z,14Z,17Z)-eicosapentaenoate (MNXM727959) + O2 (MNXM735438)
Mass and charge balanced.
Compounds:
- (8R)-hydroperoxy-(5Z,9E,11Z,14Z,17Z)-eicosapentaenoate (MNXM163051; chebi:134079), C20H29O4, charge -1, SMILES CC/C=C\C/C=C\C/C=C\C=C\[C@@H](C/C=C\CCCC(=O)[O-])OO
- (5Z,8Z,11Z,14Z,17Z)-eicosapentaenoate (MNXM727959; chebi:58562), C20H29O2, charge -1, SMILES CC/C=C\C/C=C\C/C=C\C/C=C\C/C=C\CCCC(=O)[O-]
- O2 (MNXM735438; chebi:15379), O2, charge 0, SMILES O=O

The same reaction in each source database:
- Rhea 51336: (5Z,8Z,11Z,14Z,17Z)-eicosapentaenoate + O2 = 8-hydroperoxy-(5Z,9E,11Z,14Z,17Z)-eicosapentaenoate
- Rhea 51412: (5Z,8Z,11Z,14Z,17Z)-eicosapentaenoate + O2 = (8R)-hydroperoxy-(5Z,9E,11Z,14Z,17Z)-eicosapentaenoate
